MNXR196688: RXN-12668.c

Reaction: 3-oxooctanoyl-CoA (MNXM1093448) + (E)-4-coumaroyl-CoA (MNXM1363816) + H2O (WATER) = 1-(4-Hydroxyphenyl)-1-decene-3,5-dione (MNXM1372205) + CO2 (MNXM13) + 2 CoA (MNXM727276)
Mass and charge balanced.
EC numbers: 2.3.1.-

The same reaction in each source database:
- ModelSEED rxn23094 (RXN-12668.c): H2O + 4-Coumaroyl-CoA + 3-Oxooctanoyl-CoA = 2 CoA + CO2 + 1-(4-Hydroxyphenyl)-1-decene-3,5-dione
